Curated chemical-gene interactions, Comparative Toxicogenomics Database
Organism: Mus musculus

The compound binds to protein:
- Ptgdr2 (PMID 21916510)

Compound: (4-chloro-2-((2-fluoro-5-(propylsulfonyl)phenyl)ethynyl)phenoxy)acetic acid (MeSH C568958)
